Relations of Homo sapiens KCNA4 in HumanCyc, through Pathway Commons
Pathway Commons derived these pairs by rule from the database's reactions. Any PMIDs belong to those reactions, and may not test the pair.

KCNA4 catalyses a step that follows the step catalysed by SLC24A1.
KCNA4 catalyses a step that precedes the step catalysed by SLC24A1.
KCNA4 controls transport of the chemical potassium(1+) [PMID 9023774, 9230439, 9452476, 9831708, 10025409, 10219239 and 51 more].